Possible Homo sapiens genes, matched automatically to the figure's text: SHC1, HRAS, MTOR, DEPTOR, ATG13

Caption: The signaling network of PI3K/AKT/mTOR pathway based on differentially phosphorylated molecules upon chronic exposure to cigarette smoke.
Paper: Chronic Cigarette Smoke Mediated Global Changes in Lung Mucoepidermoid Cells: A Phosphoproteomic Analysis. Hitendra S. Solanki, et al. OMICS. 2017 Aug 1;21(8):474-487. PMC5583567, F3
Pathway figure: Chronic Cigarette Smoke Mediated Global Changes in Lung Mucoepidermoid Cells: A Phosphoproteomic Analysis
